# spxA regulon

Organism: Bacillus subtilis 168
Source: CoryneRegNet 7

Targets (1):
Operon starting at BSU_08830
  - ssuB (BSU_08830), aliphatic sulfonate ABC transporter (ATP-binding protein): experimental (DBTBS), PMID 15937167

Regulator gene: BSU_11500, redox-sensitive regulator
